Category: glutamate
Organism: Homo sapiens
Source: Surfaceome, functional category of intercellular communication
Parent category: receptor

Members (22):
1. CASR, GABBR1, GABBR2, GPR156, GPR158, GPR179, GPRC5A, GPRC5B, GPRC5C, GPRC5D, GPRC6A, GRM1, GRM2, GRM3, GRM4, GRM5, GRM6, GRM7, GRM8, TAS1R1, TAS1R2, TAS1R3